Ortholog: tripartite motif-containing protein 55
KEGG ortholog K10654
Symbol: TRIM55, MURF2

[Pathways]
* Cytoskeleton in muscle cells (map04820)

[Functional classification]
* KEGG Orthology (KO) > Brite Hierarchies > Protein families: genetic information processing > Ubiquitin system
* Ubiquitin system > Ubiquitin ligases (E3) > Single Ring-finger type E3 > TRIM/RBCC proteins

[Genes in model organisms]
* Homo sapiens (human): TRIM55
* Mus musculus (house mouse): Trim55
* Rattus norvegicus (rat): Trim55
* Danio rerio (zebrafish): trim55a, trim101, trim55b

[References]
* Lange S et al. The kinase domain of titin controls muscle gene expression and protein turnover. Science 308:1599-603 (2005) doi:10.1126/science.1110463
